2,5-dimethoxy-4-bromoamphetamine
organism not stated, Comparative Toxicogenomics Database, MeSH C003943

Interactions in context:
- 2,5-dimethoxy-4-bromoamphetamine binds to and results in increased activity of HTR2C protein (PMID 8386235)
